Adenylate cyclase inhibitory pathway

Organism: Homo sapiens
Source: Reactome R-HSA-170670; GO: adenylate cyclase-inhibiting G protein-coupled receptor signaling pathway (GO:0007193)

Part of: Activation of GABAB receptors; G-protein mediated events

Guanine nucleotide-binding protein G(i) alpha (Gi-alpha) inhibits adenylate cyclase, thus inhibiting the production of cAMP from ATP and ultimately decreasing the activity of cAMP-dependent protein kinase.
Evidence (PubMed): 14993377, 8327893

Steps in order:

Step 1. G alpha (i) inhibits adenylate cyclase
G-proteins in the Gi class inhibit adenylate cyclase activity, decreasing the production of cAMP from ATP, which has many consequences but classically results in decreased activity of Protein Kinase A (PKA). cAMP also activates the cyclic nucleotide-gated ion channels, a process that is particularly important in olfactory cells.
Adenylate cyclase (Mg2+ cofactor) + G alpha (i): GTP → G-protein alpha (i):GTP:Adenylate cyclase
Takes place in: plasma membrane
Where:
  Adenylate cyclase (Mg2+ cofactor) = complex of 2 Mg2+, Adenylate cyclase
  Adenylate cyclase = any of ADCY2, ADCY3, ADCY4, ADCY6, ADCY7, ADCY9, ADCY1, ADCY5, ADCY8
  G alpha (i): GTP = complex of GTP, G alpha (i)
  G alpha (i) = any of GNAI3, GNAI1, GNAI2, GNAT3
  G-protein alpha (i):GTP:Adenylate cyclase = complex of Adenylate cyclase (Mg2+ cofactor), G alpha (i): GTP
Evidence (PubMed): 8119955, 8327893, 12058044
Follows, from another pathway: Dissociation of the P2Y purinoceptor 12:Gi complex (in ADP signalling through P2Y purinoceptor 12); The Ligand:GPCR:Gi complex dissociates (in G alpha (i) signalling events)
Followed by: step 2

Step 2. G alpha-olf:GTP binds to Gi alpha1:GTP:adenylate cyclase complex
The chronic activation of mu-opioid receptors, which, when coupled to pertussis toxin-sensitive Galpha-i/o proteins, inhibit adenylyl cyclase (AC).
G-protein alpha (i):GTP:Adenylate cyclase + G alpha-olf:GTP → (Gi alpha1:GTP:Adenylate cyclase):(G alpha-olf:GTP)
Takes place in: plasma membrane
Where:
  G alpha-olf:GTP = complex of GTP, GNAL
  (Gi alpha1:GTP:Adenylate cyclase):(G alpha-olf:GTP) = complex of G-protein alpha (i):GTP:Adenylate cyclase, G alpha-olf:GTP
Evidence (PubMed): 17230639, 1658606, 9865521
Followed by: step 3

Step 3. Adenylate cyclase increases the GTPase activity of G alpha-olf
G proteins can deactivate themselves via their intrinsic GTPase activity, which hydrolyzes GTP to GDP. Effectors such as adenylate cyclase can increase the G protein GTPase rate, acting like GTPase-activating proteins (GAPs).
(Gi alpha1:GTP:Adenylate cyclase):(G alpha-olf:GTP) [plasma membrane] → (Gi alpha1:GTP:Adenylate cyclase):(G alpha-olf:GDP) [plasma membrane] + Pi [cytosol]
Catalyst: (Gi alpha1:GTP:Adenylate cyclase):(G alpha-olf:GTP) [plasma membrane], GTPase activity (active unit: G alpha-olf:GTP) (EC 3.6.5.-)
Where:
  (Gi alpha1:GTP:Adenylate cyclase):(G alpha-olf:GDP) = complex of G-protein alpha (i):GTP:Adenylate cyclase, G alpha-olf:GDP complex
  G alpha-olf:GDP complex = complex of GDP, GNAL
Evidence (PubMed): 7937899
Followed by: step 4

Step 4. Adenylate cyclase increases the GTPase activity of Gi alpha
G proteins can deactivate themselves via their intrinsic GTPase activity, which hydrolyzes GTP to GDP. Effectors such as adenylate cyclase can increase the G protein GTPase rate, acting like GTPase-activating proteins (GAPs).
(Gi alpha1:GTP:Adenylate cyclase):(G alpha-olf:GTP) [plasma membrane] → (Gi alpha1:GDP:Adenylate cyclase):(G alpha-olf:GDP) [plasma membrane] + Pi [cytosol]
Catalyst: (Gi alpha1:GTP:Adenylate cyclase):(G alpha-olf:GTP) [plasma membrane], GTPase activity (active unit: GNAI1) (EC 3.6.5.-)
Where:
  (Gi alpha1:GDP:Adenylate cyclase):(G alpha-olf:GDP) = complex of Adenylate cyclase (Mg2+ cofactor), G-protein alpha (i):GDP, G alpha-olf:GDP complex
  G-protein alpha (i):GDP = complex of GDP, G alpha (i)
Evidence (PubMed): 7937899
Followed by: step 5

Step 5. Dissociation of the Gi alpha:G olf complex
Once the intrinsic GTPase hydrolyzes GTP to GDP, Galpha-i dissociates from adenylate cyclase, allowing it to re-associate with G-beta-gamma and starting a new cycle.
(Gi alpha1:GDP:Adenylate cyclase):(G alpha-olf:GDP) → Adenylate cyclase (Mg2+ cofactor) + G-protein alpha (i):GDP + G alpha-olf:GDP complex
Takes place in: plasma membrane
Evidence (PubMed): 7937899

Members (14): ADCY1, ADCY2, ADCY3, ADCY4, ADCY5, ADCY6, ADCY7, ADCY8, ADCY9, GNAI1, GNAI2, GNAI3, GNAL, GNAT3